CYP46A1 (Homo sapiens): relations recorded in KEGG
Pathway Commons derived these pairs by rule from the database's reactions. Any PMIDs belong to those reactions, and may not test the pair.

CYP46A1 catalyses a step that follows the step catalysed by DHCR7 [PMID 9465114, 10377398, 11969205, 14404284, 14640697, 15670717 and 3 more]; LIPA; SOAT1.